N-acetylmuramate degradation in Yersinia pestis bv. Antiqua (strain Antiqua)

Class: Amino-sugar metabolism

Member: N-acetylmuramic acid 6-phosphate etherase, gene murQ (YPA_2364), UniProt Q1C5E3, EC 4.2.1.126
  N-acetyl-D-muramate 6-phosphate + H2O = N-acetyl-D-glucosamine 6-phosphate + (R)-lactate [RHEA:26410]
  Evidence for the pathway: by sequence model
